ispD, 4-diphosphocytidyl-2C-methyl-D-erythritol synthase (Escherichia coli K-12)
============================================================

Lipid-related gene in the LIPID MAPS Proteome Database (LMP007582). Gene ID 948269. UniProt Q46893.

Synonyms: ECK2742; JW2717; ygbP
Summary: IspD is also called 4-diphosphocytidyl-2-C-methylerythritol synthase. [More information is available at EcoGene: EG13110]. 4-diphosphocytidyl-2C-methyl-D-erythritol synthase (IspD) catalyzes the third step in the methylerythritol phosphate pathway. [More information is available at EcoCyc: G7423].
Biophysicochemical Properties: pH dependence: Optimum pH is 8.3.;
Catalytic Activity: CTP + 2-C-methyl-D-erythritol 4-phosphate = diphosphate + 4-(cytidine 5'-diphospho)-2-C-methyl-D-erythritol.
Cofactor: Name=Mg(2+); Xref=ChEBI:CHEBI:18420; Name=Mn(2+); Xref=ChEBI:CHEBI:29035; Name=Co(2+); Xref=ChEBI:CHEBI:48828;
Function: Catalyzes the formation of 4-diphosphocytidyl-2-C- methyl-D-erythritol from CTP and 2-C-methyl-D-erythritol 4- phosphate (MEP).
Pathway: Isoprenoid biosynthesis; isopentenyl diphosphate biosynthesis via DXP pathway; isopentenyl diphosphate from 1- deoxy-D-xylulose 5-phosphate: step 2/6.
Similarity: Belongs to the IspD family. {ECO:0000305}.
Subunit: Homodimer. {ECO:0000269 PubMed:11427897}.
KEGG pathways: Biosynthesis of secondary metabolites; C5 isoprenoid biosynthesis, non-mevalonate pathway; Metabolic pathways; Terpenoid backbone biosynthesis
BioCyc pathways: methylerythritol phosphate pathway; superpathway of geranylgeranyl diphosphate biosynthesis II (via MEP); superpathway of geranylgeranyldiphosphate biosynthesis II (via MEP); taxadiene biosynthesis (engineered)
GO function: 2-C-methyl-D-erythritol 4-phosphate cytidylyltransferase activity (IDA); identical protein binding (IDA); magnesium ion binding (IDA)
GO process: isopentenyl diphosphate biosynthetic process, methylerythritol 4-phosphate pathway (IEA); terpenoid biosynthetic process (IEA); ubiquinone biosynthetic process (IDA)
Domains: 2-C-methyl-D-erythritol 4-phosphate cytidylyltransferase; 4-diphosphocytidyl-2C-methyl-D-erythritol synthase, conserved site; Nucleotide-diphospho-sugar transferases